MNXR171813: L-arginine:L-lysine amidinotransferase

Reaction: L-canavanine (MNXM12052) + L-ornithine (MNXM741175) = H(+) (MNXM1) + L-canaline (MNXM6307) + L-arginine (MNXM739527)
Mass and charge balanced.
Compounds:
- L-canavanine (MNXM12052; chebi:78902), C5H13N4O3, charge 1, SMILES NC(=[NH2+])NOCC[C@H]([NH3+])C(=O)[O-]
- L-ornithine (MNXM741175; chebi:46911), C5H13N2O2, charge 1, SMILES [NH3+]CCC[C@H]([NH3+])C(=O)[O-]
- H(+) (MNXM1; mnx:PROTON), H, charge 1, SMILES [H+]
- L-canaline (MNXM6307; chebi:145769), C4H10N2O3, charge 0, SMILES NOCC[C@H]([NH3+])C(=O)[O-]
- L-arginine (MNXM739527; chebi:32682), C6H15N4O2, charge 1, SMILES NC(=[NH2+])NCCC[C@H]([NH3+])C(=O)[O-]
EC numbers: 2.1.4.3 (L-arginine:L-lysine amidinotransferase)

The same reaction in each source database:
- Rhea 62444: L-canavanine + L-ornithine = L-canaline + L-arginine + H(+)
